Curated chemical-gene interactions, Comparative Toxicogenomics Database (part 8 of 11)
Organism: Homo sapiens

- pinocembrin inhibits the reaction [the compound results in increased expression of TGM2 mRNA] (PMID 18295389)
- Propolis inhibits the reaction [the compound results in increased activity of TGM2 protein] (PMID 18295389)
- Propolis inhibits the reaction [the compound results in increased expression of TGM2 mRNA] (PMID 18295389)
- Tosyllysine Chloromethyl Ketone inhibits the reaction [the compound results in increased activity of TGM2 protein] (PMID 18295389)
- Tosyllysine Chloromethyl Ketone inhibits the reaction [the compound results in increased expression of TGM2 mRNA] (PMID 18295389)
- [[Gasoline co-treated with the compound] results in increased abundance of [Particulate Matter co-treated with Polycyclic Aromatic Hydrocarbons]] which results in decreased expression of THAP11 mRNA (PMID 29432896)
- [[Gasoline co-treated with the compound] results in increased abundance of [Particulate Matter co-treated with Polycyclic Aromatic Hydrocarbons]] which results in decreased expression of THAP12 mRNA (PMID 29432896)
- [[Gasoline co-treated with the compound] results in increased abundance of [Particulate Matter co-treated with Polycyclic Aromatic Hydrocarbons]] which results in decreased expression of THOC7 mRNA (PMID 29432896)
- [[Gasoline co-treated with the compound] results in increased abundance of [Particulate Matter co-treated with Polycyclic Aromatic Hydrocarbons]] which results in increased expression of THOP1 mRNA (PMID 29432896)
- [the compound co-treated with Folic Acid] results in decreased expression of THY1 mRNA (PMID 23378141)
- [[Gasoline co-treated with the compound] results in increased abundance of [Particulate Matter co-treated with Polycyclic Aromatic Hydrocarbons]] which results in decreased expression of TIA1 mRNA (PMID 29432896)
- [[Gasoline co-treated with the compound] results in increased abundance of [Particulate Matter co-treated with Polycyclic Aromatic Hydrocarbons]] which results in increased expression of TIMM44 mRNA (PMID 29432896)
- [the compound co-treated with Folic Acid] results in increased expression of TIMP3 mRNA (PMID 23378141)
- [[Gasoline co-treated with the compound] results in increased abundance of [Particulate Matter co-treated with Polycyclic Aromatic Hydrocarbons]] which results in increased expression of TIPARP mRNA (PMID 29432896)
- Flavonoids inhibits the reaction [the compound affects the localization of TJP1 protein] (PMID 28412402)
- Plant Extracts inhibits the reaction [the compound affects the localization of TJP1 protein] (PMID 28412402)
- the compound inhibits the reaction [Zidovudine results in increased activity of TK1 protein] (PMID 11923581)
- Zidovudine inhibits the reaction [the compound results in decreased activity of TK1 protein] (PMID 11923581)
- TLR3 protein affects the reaction [the compound results in increased expression of and results in increased secretion of TNF protein] (PMID 33161052)
- rhoifolin inhibits the reaction [the compound results in increased expression of TLR4 protein] (PMID 35685625)
- [[Gasoline co-treated with the compound] results in increased abundance of [Particulate Matter co-treated with Polycyclic Aromatic Hydrocarbons]] which results in decreased expression of TMEM126B mRNA (PMID 29432896)
- [[Gasoline co-treated with the compound] results in increased abundance of [Particulate Matter co-treated with Polycyclic Aromatic Hydrocarbons]] which results in decreased expression of TMEM158 mRNA (PMID 29432896)
- [[Gasoline co-treated with the compound] results in increased abundance of [Particulate Matter co-treated with Polycyclic Aromatic Hydrocarbons]] which results in increased expression of TMEM259 mRNA (PMID 29432896)
- [[Gasoline co-treated with the compound] results in increased abundance of [Particulate Matter co-treated with Polycyclic Aromatic Hydrocarbons]] which results in increased expression of TMEM79 mRNA (PMID 29432896)
- [the compound co-treated with Folic Acid] results in decreased expression of TMT1A mRNA (PMID 23378141)
- acanthoic acid inhibits the reaction [[the compound co-treated with Lipopolysaccharides] results in increased expression of TNF mRNA] (PMID 28964808)
- acanthoic acid inhibits the reaction [the compound results in increased expression of TNF mRNA] (PMID 28964808)
- [the compound co-treated with Lipopolysaccharides] results in increased expression of TNF mRNA (PMID 28964808)
- the compound promotes the reaction [sodium arsenite results in increased secretion of TNF protein] (PMID 26220687)
- the compound results in increased expression of and results in increased secretion of TNF protein (PMID 33161052)
- isosakuranetin inhibits the reaction [the compound results in increased secretion of TNF protein] (PMID 28013186)
- lucidone inhibits the reaction [the compound results in increased expression of TNF] (PMID 22484158)
- Omeprazole inhibits the reaction [the compound results in increased expression of TNF protein] (PMID 38341112)
- poncirin inhibits the reaction [the compound results in increased secretion of TNF protein] (PMID 28013186)
- pterostilbene inhibits the reaction [the compound results in increased expression of TNF mRNA] (PMID 34474091)
- pterostilbene inhibits the reaction [the compound results in increased secretion of TNF protein] (PMID 34474091)
- pyrrolidine dithiocarbamic acid inhibits the reaction [the compound results in increased expression of and results in increased secretion of TNF protein] (PMID 33161052)
- rhoifolin inhibits the reaction [the compound results in increased expression of TNF mRNA] (PMID 35685625)
- Vitamin E inhibits the reaction [the compound results in increased secretion of TNF protein] (PMID 22841563)
- [[Gasoline co-treated with the compound] results in increased abundance of [Particulate Matter co-treated with Polycyclic Aromatic Hydrocarbons]] which results in increased expression of TNFAIP3 mRNA (PMID 29432896)
- [[Gasoline co-treated with the compound] results in increased abundance of [Particulate Matter co-treated with Polycyclic Aromatic Hydrocarbons]] which results in decreased expression of TNFAIP8L3 mRNA (PMID 29432896)
- [[Gasoline co-treated with the compound] results in increased abundance of [Particulate Matter co-treated with Polycyclic Aromatic Hydrocarbons]] which results in increased expression of TNFRSF1A mRNA (PMID 29432896)
- [[Gasoline co-treated with the compound] results in increased abundance of [Particulate Matter co-treated with Polycyclic Aromatic Hydrocarbons]] which results in increased expression of TNFRSF6B mRNA (PMID 29432896)
- [[Gasoline co-treated with the compound] results in increased abundance of [Particulate Matter co-treated with Polycyclic Aromatic Hydrocarbons]] which results in increased expression of TNNI2 mRNA (PMID 29432896)
- [[Gasoline co-treated with the compound] results in increased abundance of [Particulate Matter co-treated with Polycyclic Aromatic Hydrocarbons]] which results in decreased expression of TOMM6 mRNA (PMID 29432896)
- [[Gasoline co-treated with the compound] results in increased abundance of [Particulate Matter co-treated with Polycyclic Aromatic Hydrocarbons]] which results in decreased expression of TOMM7 mRNA (PMID 29432896)
- [[Gasoline co-treated with the compound] results in increased abundance of [Particulate Matter co-treated with Polycyclic Aromatic Hydrocarbons]] which results in decreased expression of TOX2 mRNA (PMID 29432896)
- the compound inhibits the reaction [[cupric chloride co-treated with di(2-picolyl)amine-3(bromoacetyl)coumarin] results in increased expression of TP53 protein] (PMID 29803612)
- [[Gasoline co-treated with the compound] results in increased abundance of [Particulate Matter co-treated with Polycyclic Aromatic Hydrocarbons]] which results in increased expression of TP63 mRNA (PMID 29432896)
- [[Gasoline co-treated with the compound] results in increased abundance of [Particulate Matter co-treated with Polycyclic Aromatic Hydrocarbons]] which results in increased expression of TPD52L1 mRNA (PMID 29432896)
- [the compound co-treated with Folic Acid] results in increased expression of TRA2A mRNA (PMID 23378141)
- [the compound co-treated with Folic Acid] results in increased expression of TRAF5 mRNA (PMID 23378141)
- [[Gasoline co-treated with the compound] results in increased abundance of [Particulate Matter co-treated with Polycyclic Aromatic Hydrocarbons]] which results in decreased expression of TRAM1 mRNA (PMID 29432896)
- [[Gasoline co-treated with the compound] results in increased abundance of [Particulate Matter co-treated with Polycyclic Aromatic Hydrocarbons]] which results in decreased expression of TROAP mRNA (PMID 29432896)
- [the compound co-treated with Benzo(a)pyrene] results in increased expression of TSPO mRNA (PMID 35412187)
- [[Gasoline co-treated with the compound] results in increased abundance of [Particulate Matter co-treated with Polycyclic Aromatic Hydrocarbons]] which results in increased expression of TSPO mRNA (PMID 29432896)
- [[Gasoline co-treated with the compound] results in increased abundance of [Particulate Matter co-treated with Polycyclic Aromatic Hydrocarbons]] which results in increased expression of TXNIP mRNA (PMID 29432896)
- [[Gasoline co-treated with the compound] results in increased abundance of [Particulate Matter co-treated with Polycyclic Aromatic Hydrocarbons]] which results in increased expression of TXNRD1 mRNA (PMID 29432896)
- [[Gasoline co-treated with the compound] results in increased abundance of [Particulate Matter co-treated with Polycyclic Aromatic Hydrocarbons]] which results in decreased expression of TYW2 mRNA (PMID 29432896)
- [[Gasoline co-treated with the compound] results in increased abundance of [Particulate Matter co-treated with Polycyclic Aromatic Hydrocarbons]] which results in increased expression of UBALD1 mRNA (PMID 29432896)
- [[Gasoline co-treated with the compound] results in increased abundance of [Particulate Matter co-treated with Polycyclic Aromatic Hydrocarbons]] which results in decreased expression of UBE2D3 mRNA (PMID 29432896)
- [the compound co-treated with Folic Acid] results in decreased expression of UCP2 mRNA (PMID 23378141)
- UGT1A9 protein results in increased glucuronidation of the compound (PMID 32283135)
- [the compound co-treated with Folic Acid] results in decreased expression of UHRF1 mRNA (PMID 23378141)
- [2-methyl-2H-pyrazole-3-carboxylic acid (2-methyl-4-o-tolylazophenyl)amide inhibits the reaction [the compound co-treated with Benzo(a)pyrene]] which results in increased expression of UQCC3 mRNA (PMID 35412187)
- [the compound co-treated with Benzo(a)pyrene] results in increased expression of UQCC3 mRNA (PMID 35412187)
- [the compound co-treated with Folic Acid] results in increased expression of USP53 mRNA (PMID 23378141)
- [[Gasoline co-treated with the compound] results in increased abundance of [Particulate Matter co-treated with Polycyclic Aromatic Hydrocarbons]] which results in increased expression of VASP mRNA (PMID 29432896)
- bisindolylmaleimide I inhibits the reaction [[the compound co-treated with sodium arsenite] results in increased expression of VEGFA mRNA] (PMID 18210215)
- [the compound co-treated with Folic Acid] results in increased expression of VEGFA mRNA (PMID 23378141)
- [the compound co-treated with sodium arsenite] results in increased expression of VEGFA mRNA (PMID 18182400)
- Go 6976 inhibits the reaction [[the compound co-treated with sodium arsenite] results in increased expression of VEGFA mRNA] (PMID 18210215)
- [[Gasoline co-treated with the compound] results in increased abundance of [Particulate Matter co-treated with Polycyclic Aromatic Hydrocarbons]] which results in increased expression of VGLL4 mRNA (PMID 29432896)
- [the compound co-treated with Folic Acid] results in increased expression of VIPR2 mRNA (PMID 23378141)
- [[Gasoline co-treated with the compound] results in increased abundance of [Particulate Matter co-treated with Polycyclic Aromatic Hydrocarbons]] which results in decreased expression of VKORC1L1 mRNA (PMID 29432896)
- [[Gasoline co-treated with the compound] results in increased abundance of [Particulate Matter co-treated with Polycyclic Aromatic Hydrocarbons]] which results in increased expression of VPS72 mRNA (PMID 29432896)
- [the compound co-treated with Folic Acid] results in decreased expression of VTRNA1-1 mRNA (PMID 23378141)
- [[Gasoline co-treated with the compound] results in increased abundance of [Particulate Matter co-treated with Polycyclic Aromatic Hydrocarbons]] which results in increased expression of WASF2 mRNA (PMID 29432896)
- [[Gasoline co-treated with the compound] results in increased abundance of [Particulate Matter co-treated with Polycyclic Aromatic Hydrocarbons]] which results in increased expression of WHR1 mRNA (PMID 29432896)
- [the compound co-treated with Folic Acid] results in increased expression of WNK1 mRNA (PMID 23378141)
- [the compound co-treated with Folic Acid] results in increased expression of WSB1 mRNA (PMID 23378141)
- [[Gasoline co-treated with the compound] results in increased abundance of [Particulate Matter co-treated with Polycyclic Aromatic Hydrocarbons]] which results in decreased expression of WSB1 mRNA (PMID 29432896)
- [[Gasoline co-treated with the compound] results in increased abundance of [Particulate Matter co-treated with Polycyclic Aromatic Hydrocarbons]] which results in increased expression of XRCC3 mRNA (PMID 29432896)
- [[Gasoline co-treated with the compound] results in increased abundance of [Particulate Matter co-treated with Polycyclic Aromatic Hydrocarbons]] which results in increased expression of XRCC6 mRNA (PMID 29432896)
- [[Gasoline co-treated with the compound] results in increased abundance of [Particulate Matter co-treated with Polycyclic Aromatic Hydrocarbons]] which results in increased expression of XRCC6P1 mRNA (PMID 29432896)
- [[Gasoline co-treated with the compound] results in increased abundance of [Particulate Matter co-treated with Polycyclic Aromatic Hydrocarbons]] which results in decreased expression of ZBTB16 mRNA (PMID 29432896)
- [the compound co-treated with Folic Acid] results in increased expression of ZBTB20 mRNA (PMID 23378141)
- [[Gasoline co-treated with the compound] results in increased abundance of [Particulate Matter co-treated with Polycyclic Aromatic Hydrocarbons]] which results in decreased expression of ZBTB33 mRNA (PMID 29432896)
- [[Gasoline co-treated with the compound] results in increased abundance of [Particulate Matter co-treated with Polycyclic Aromatic Hydrocarbons]] which results in increased expression of ZBTB48 mRNA (PMID 29432896)
- [[Gasoline co-treated with the compound] results in increased abundance of [Particulate Matter co-treated with Polycyclic Aromatic Hydrocarbons]] which results in decreased expression of ZC3H4 mRNA (PMID 29432896)
- [the compound co-treated with Folic Acid] results in decreased expression of ZCCHC12 mRNA (PMID 23378141)
- [[Gasoline co-treated with the compound] results in increased abundance of [Particulate Matter co-treated with Polycyclic Aromatic Hydrocarbons]] which results in decreased expression of ZFP36L2 mRNA (PMID 29432896)
- [the compound co-treated with Folic Acid] results in increased expression of ZNF117 mRNA (PMID 23378141)
- [[Gasoline co-treated with the compound] results in increased abundance of [Particulate Matter co-treated with Polycyclic Aromatic Hydrocarbons]] which results in decreased expression of ZNF22 mRNA (PMID 29432896)
- [the compound co-treated with Folic Acid] results in increased expression of ZNF292 mRNA (PMID 23378141)
- [the compound co-treated with Folic Acid] results in increased expression of ZNF404 mRNA (PMID 23378141)
- [the compound co-treated with Folic Acid] results in increased expression of ZNF487 mRNA (PMID 23378141)
- [[Gasoline co-treated with the compound] results in increased abundance of [Particulate Matter co-treated with Polycyclic Aromatic Hydrocarbons]] which results in decreased expression of ZNF672 mRNA (PMID 29432896)

Effects on cell and tissue processes:
- BRF1 promotes the reaction [the compound results in increased 5S class rRNA transcription by RNA polymerase III], in MCF-7 Cells (PMID 32198086)
- the compound results in increased 5S class rRNA transcription by RNA polymerase III, in MCF-7 Cells (PMID 32198086)
- RUNX2 promotes the reaction [the compound results in increased 5S class rRNA transcription by RNA polymerase III], in MCF-7 Cells (PMID 32198086)
- acanthoic acid inhibits the reaction [[the compound co-treated with Lipopolysaccharides] results in decreased activation of protein kinase activity], in Hepatic Stellate Cells, Cell Line, Transformed (PMID 28964808)
- acanthoic acid inhibits the reaction [[[the compound co-treated with Lipopolysaccharides] results in decreased activation of protein kinase activity] which results in decreased AMP-activated protein kinase activity], in Hepatic Stellate Cells, Cell Line, Transformed (PMID 28964808)
- acanthoic acid inhibits the reaction [the compound results in decreased activation of protein kinase activity], in Hepatic Stellate Cells, Cell Line, Transformed (PMID 28964808)
- acanthoic acid inhibits the reaction [[the compound results in decreased activation of protein kinase activity] which results in decreased AMP-activated protein kinase activity], in Hepatic Stellate Cells, Cell Line, Transformed (PMID 28964808)
- [the compound co-treated with Lipopolysaccharides] results in decreased activation of protein kinase activity, in Hepatic Stellate Cells, Cell Line, Transformed (PMID 28964808)
- [[the compound co-treated with Lipopolysaccharides] results in decreased activation of protein kinase activity] which results in decreased AMP-activated protein kinase activity, in Hepatic Stellate Cells, Cell Line, Transformed (PMID 28964808)
- the compound results in decreased activation of protein kinase activity, in Hepatic Stellate Cells, Cell Line, Transformed (PMID 28964808)
- [the compound results in decreased activation of protein kinase activity] which results in decreased AMP-activated protein kinase activity, in Hepatic Stellate Cells, Cell Line, Transformed (PMID 28964808)
- the compound results in decreased activation of protein kinase B activity, in Placenta, Cell Line, Tumor (PMID 31226463)
- the compound results in decreased aldehyde dehydrogenase [NAD(P)+] activity, in Hep G2 Cells (PMID 35158046)
- the compound results in decreased aldehyde dehydrogenase [NAD(P)+] activity, in Liver, Cell Line, Tumor (PMID 35158046)
- Silybin inhibits the reaction [the compound results in decreased aldehyde dehydrogenase [NAD(P)+] activity], in Hep G2 Cells (PMID 35158046)
- Silybin inhibits the reaction [the compound results in decreased aldehyde dehydrogenase [NAD(P)+] activity], in Liver, Cell Line, Tumor (PMID 35158046)
- NFE2L2 protein inhibits the reaction [the compound results in increased alkaline phosphatase activity], in Hepatocytes, Cell Line, Transformed, Extracellular Space (PMID 30853489)
- CAT gene inhibits the reaction [the compound results in decreased anterior neuropore closure], in Embryo, Mammalian, Neural Tube (PMID 26074427)
- the compound inhibits the reaction [[cupric chloride co-treated with di(2-picolyl)amine-3(bromoacetyl)coumarin] results in increased apoptotic DNA fragmentation], in Lymphocytes (PMID 29803612)
- the compound results in increased apoptotic DNA fragmentation, in Embryonic Stem Cells, Cells, Cultured (PMID 19919524)
- the compound results in increased apoptotic DNA fragmentation, in Jurkat Cells (PMID 17869084)
- the compound results in increased apoptotic DNA fragmentation, in Lymphocytes, Cells, Cultured (PMID 17869084)
- HBEGF protein inhibits the reaction [the compound results in increased apoptotic DNA fragmentation], in Embryonic Stem Cells, Cells, Cultured (PMID 19919524)
- S-Adenosylmethionine inhibits the reaction [the compound results in increased apoptotic DNA fragmentation], in Jurkat Cells (PMID 17869084)
- 5,7-dihydroxy-6-methoxy-2-phenylchromen-4-one inhibits the reaction [the compound results in increased apoptotic process], in Hepatocytes, Cell Line (PMID 29476730)
- ADIPOQ protein inhibits the reaction [the compound results in increased apoptotic process], in Hep G2 Cells (PMID 24582693)
- Arbutin inhibits the reaction [the compound results in increased apoptotic process], in Hep G2 Cells (PMID 34346143)
- ATG5 protein promotes the reaction [ADIPOQ protein inhibits the reaction [the compound results in increased apoptotic process]], in Hep G2 Cells (PMID 24582693)
- BCL2 protein inhibits the reaction [[the compound co-treated with FOXO3 protein] results in increased apoptotic process], in Liver, Cell Line, Tumor (PMID 26470730)
- DNM1L protein affects the reaction [the compound results in increased apoptotic process], in Hep G2 Cells (PMID 35158046)
- DNM1L protein affects the reaction [the compound results in increased apoptotic process], in Liver, Cell Line, Tumor (PMID 35158046)
- [the compound co-treated with Acetaminophen] results in increased apoptotic process, in Hepatocytes, Cells, Cultured (PMID 12106828)
- [the compound co-treated with FOXO3 protein] results in increased apoptotic process, in Liver, Cell Line, Tumor (PMID 26470730)
- [the compound co-treated with N-acetyl-4-benzoquinoneimine] results in increased apoptotic process, in Hepatocytes, Cells, Cultured (PMID 12106828)
- the compound inhibits the reaction [[cupric chloride co-treated with di(2-picolyl)amine-3(bromoacetyl)coumarin] results in increased apoptotic process], in Lymphocytes (PMID 29803612)
- the compound results in increased apoptotic process, in U937 Cells (PMID 21410490)
- the compound results in increased apoptotic process, in Jurkat Cells (PMID 17869084, 21410490)
- the compound results in increased apoptotic process, in Stomach, Epithelial Cells, Cells, Cultured (PMID 19088804)
- the compound results in increased apoptotic process, in Embryonic Stem Cells, Cells, Cultured (PMID 19919524)
- the compound results in increased apoptotic process, in T-Lymphocytes, Cell Line, Tumor (PMID 17869084)
- the compound results in increased apoptotic process, in Lymphocytes, Cells, Cultured (PMID 17869084)
- the compound results in increased apoptotic process, in Hep G2 Cells (PMID 24582693, 34346143, 35158046)
- the compound results in increased apoptotic process, in Neurons, Cell Line, Tumor (PMID 28427893, 33516933)
- the compound results in increased apoptotic process, in Hepatocytes, Cell Line (PMID 29476730)
- the compound results in increased apoptotic process, in Liver, Cell Line, Tumor (PMID 35158046)
- [the compound results in increased phosphorylation of FOXO3 protein] which results in increased apoptotic process, in Liver, Cell Line, Tumor (PMID 26470730)
- HBEGF protein inhibits the reaction [the compound results in increased apoptotic process], in Embryonic Stem Cells, Cells, Cultured (PMID 19919524)
- Nicotine promotes the reaction [the compound results in increased apoptotic process], in Stomach, Epithelial Cells, Cells, Cultured (PMID 19088804)
- pyrazolanthrone inhibits the reaction [[the compound co-treated with FOXO3 protein] results in increased apoptotic process], in Liver, Cell Line, Tumor (PMID 26470730)
- S-Adenosylmethionine inhibits the reaction [the compound results in increased apoptotic process], in Jurkat Cells (PMID 17869084)
- S-Adenosylmethionine inhibits the reaction [the compound results in increased apoptotic process], in T-Lymphocytes, Cell Line, Tumor (PMID 17869084)
- S-Adenosylmethionine inhibits the reaction [the compound results in increased apoptotic process], in Lymphocytes, Cells, Cultured (PMID 17869084)
- Silybin inhibits the reaction [the compound results in increased apoptotic process], in Hep G2 Cells (PMID 35158046)
- Silybin inhibits the reaction [the compound results in increased apoptotic process], in Liver, Cell Line, Tumor (PMID 35158046)
- Silybin inhibits the reaction [Staurosporine promotes the reaction [the compound results in increased apoptotic process]], in Hep G2 Cells (PMID 35158046)
- Silybin inhibits the reaction [Staurosporine promotes the reaction [the compound results in increased apoptotic process]], in Liver, Cell Line, Tumor (PMID 35158046)
- Silymarin inhibits the reaction [the compound results in increased apoptotic process], in Hep G2 Cells (PMID 34346143)
- [Sirolimus results in increased autophagy] inhibits the reaction [the compound results in increased apoptotic process], in U937 Cells (PMID 21410490)
- [Sirolimus results in increased autophagy] inhibits the reaction [the compound results in increased apoptotic process], in Jurkat Cells (PMID 21410490)
- SLC8A3 protein inhibits the reaction [the compound results in increased apoptotic process], in Neurons, Cell Line, Tumor (PMID 33516933)
- Staurosporine promotes the reaction [the compound results in increased apoptotic process], in Hep G2 Cells (PMID 35158046)
- Staurosporine promotes the reaction [the compound results in increased apoptotic process], in Liver, Cell Line, Tumor (PMID 35158046)
- TNFSF10 protein affects the reaction [[the compound co-treated with FOXO3 protein] results in increased apoptotic process], in Liver, Cell Line, Tumor (PMID 26470730)
- the compound affects ATP metabolic process, in Hep G2 Cells (PMID 35158046)
- the compound affects ATP metabolic process, in Liver, Cell Line, Tumor (PMID 35158046)
- [the compound affects ATP metabolic process] which results in decreased abundance of Adenosine Triphosphate, in Hep G2 Cells (PMID 35158046)
- [the compound affects ATP metabolic process] which results in decreased abundance of Adenosine Triphosphate, in Liver, Cell Line, Tumor (PMID 35158046)
- Silybin inhibits the reaction [[the compound affects ATP metabolic process] which results in decreased abundance of Adenosine Triphosphate], in Hep G2 Cells (PMID 35158046)
- Silybin inhibits the reaction [[the compound affects ATP metabolic process] which results in decreased abundance of Adenosine Triphosphate], in Liver, Cell Line, Tumor (PMID 35158046)
- the compound results in decreased autophagy, in U937 Cells (PMID 21410490)
- the compound results in decreased autophagy, in Jurkat Cells (PMID 21410490)
- [Sirolimus co-treated with the compound] results in increased autophagy, in Mammary Glands, Human, Cell Line, Tumor (PMID 21410490)
- [Wortmannin co-treated with the compound] results in decreased autophagy, in Mammary Glands, Human, Cell Line, Tumor (PMID 21410490)
- [ALDH2 gene SNP affects the susceptibility to the compound] which affects behavioral response to ethanol (PMID 35713687)
- [[ALDH2 gene SNP affects the susceptibility to the compound] which affects behavioral response to ethanol] which affects drinking behavior (PMID 35713687)
- [CCDC63 gene SNP affects the susceptibility to the compound] which affects behavioral response to ethanol (PMID 35713687)
- [[CCDC63 gene SNP affects the susceptibility to the compound] which affects behavioral response to ethanol] which affects drinking behavior (PMID 35713687)
- [HECTD4 gene SNP affects the susceptibility to the compound] which affects behavioral response to ethanol (PMID 35713687)
- [[HECTD4 gene SNP affects the susceptibility to the compound] which affects behavioral response to ethanol] which results in increased drinking behavior (PMID 35713687)
- [MYL2 gene SNP affects the susceptibility to the compound] which affects behavioral response to ethanol (PMID 35713687)
- [[MYL2 gene SNP affects the susceptibility to the compound] which affects behavioral response to ethanol] which affects drinking behavior (PMID 35713687)
- [OAS3 gene SNP affects the susceptibility to the compound] which affects behavioral response to ethanol (PMID 35713687)
- [[OAS3 gene SNP affects the susceptibility to the compound] which affects behavioral response to ethanol] which affects drinking behavior (PMID 35713687)
- [RPH3A gene SNP affects the susceptibility to the compound] which affects behavioral response to ethanol (PMID 35713687)
- [[RPH3A gene SNP affects the susceptibility to the compound] which affects behavioral response to ethanol] which affects drinking behavior (PMID 35713687)
- [LRP6 protein mutant form results in decreased susceptibility to the compound] which affects bile acid biosynthetic process, in Blood (PMID 30976847)

Compound: Ethanol (MeSH D000431)
